Pathway: spermidine biosynthesis
Organism: Vibrio vulnificus (strain CMCP6)

Class: Amine and polyamine biosynthesis

Sub-pathway: spermidine from putrescine
Step 1 of 1: Polyamine aminopropyltransferase, gene speE (VV2_1635), UniProt Q8D3Q3, EC 2.5.1.16
  S-adenosyl 3-(methylsulfanyl)propylamine + putrescine = S-methyl-5'-thioadenosine + spermidine + H(+) [RHEA:12721]
  Location: Cytoplasm
  Function: Catalyzes the irreversible transfer of a propylamine group from the amino donor S-adenosylmethioninamine (decarboxy-AdoMet) to putrescine (1,4-diaminobutane) to yield spermidine.
  Evidence for the pathway: by sequence model
